REC8: pathway-derived functional interactions
Reactome functional interaction network. Organism: Homo sapiens.

- REC8 acts on and is acted on by [catalysis, same complex, shared input] H2AX, H3-4, H4C1, RAD21, SMC1A, SMC1B, SMC3, STAG1, STAG2, STAG3, SYCP2, SYCP3.
- REC8 is acted on by [catalysis, same complex, shared input] ATR, BRCA1.
- REC8 is functionally linked, without direction, to [same complex, shared input] ACD, DIDO1, FKBP6, HSPA2, LMNA, LMNB1, POT1, SUN1, SUN2, SYCE1, SYCE2, SYCE3, SYCP1, SYNE1, SYNE2, TERF1, TERF2, TERF2IP, TEX12, TINF2, UBE2I.